MNXR193075: reaction in the MetaNetX namespace

Reaction: CO2 + 3,4-dichloroaniline + dimethylamine = H(+) + diuron + H2O
Mass and charge balanced.
Compounds:
- CO2 (MNXM13; chebi:16526), CO2, charge 0, SMILES O=C=O
- 3,4-dichloroaniline (MNXM4317; chebi:16767), C6H5Cl2N, charge 0, SMILES NC1=CC(Cl)=C(Cl)C=C1
- dimethylamine (MNXM796; chebi:58040), C2H8N, charge 1, SMILES C[NH2+]C
- H(+) (MNXM1; mnx:PROTON), H, charge 1, SMILES [H+]
- diuron (MNXM724616; chebi:116509), C9H10Cl2N2O, charge 0, SMILES CN(C)C(=O)NC1=CC(Cl)=C(Cl)C=C1
- H2O (WATER; mnx:WATER), H2O, charge 0, SMILES [H]O[H]
EC numbers: 3.5.1.M21

The same reaction in each source database:
- MetaCyc RXN-21366: diuron + H2O + H+ => dimethylamine + CO2 + 3,4-dichloroaniline
